3,4,5,3',4'-pentachlorobiphenyl
Dicentrarchus labrax, Comparative Toxicogenomics Database, MeSH C023035

3,4,5,3',4'-pentachlorobiphenyl results in increased activity of protein:
- CYP1A1, NQO1 (PMID 16219370)

3,4,5,3',4'-pentachlorobiphenyl results in increased expression of protein:
- CYP1A1 (PMID 16219370)

Interactions in context:
- Estradiol inhibits the reaction [3,4,5,3',4'-pentachlorobiphenyl results in increased activity of CYP1A1 protein] (PMID 16219370)
- Estradiol inhibits the reaction [3,4,5,3',4'-pentachlorobiphenyl results in increased expression of CYP1A1 protein] (PMID 16219370)
- Estradiol inhibits the reaction [3,4,5,3',4'-pentachlorobiphenyl results in increased activity of NQO1 protein] (PMID 16219370)
